Organism: Pseudomonas aeruginosa PAO1
Source: PAMDB

## Proteins
conserved hypothetical protein (PA0209); hypothetical protein (PA0213)

## Metabolites
diphosphate; ATP; 3%27-dephospho-CoA; H+; 2%27-(5%27%27-triphospho-alpha-D-ribosyl)-3%27-dephospho-CoA; adenine

Pathway: malonate decarboxylase activation (PWY-5796)